Protein kinase D mediates a stress-induced NFKB activation and survival pathway
Protein kinase D mediates a stress-induced NF-κB activation and survival pathway. Peter Storz, et al. EMBO J. 2003 Jan 2;22(1):109-120. PMC140053, F9

Fig. 9. Model for the NF-κB activation pathway induced by oxidative stress. Oxidative stress induces the transcriptional activity of NF-κB by activating the Src–Abl signaling pathway, leading to phosphorylation of PKD at Y463 in the PH domain. Oxidative stress also leads to activation of PKCs, which mediate phosphorylation of the PKD activation-loop residues S738/742 in the catalytic kinase domain. These two events result in a fully-active kinase, which mediates activation of IKKβ and degradation of IκBα, leading to the activation of NF-κB. This pathway contributes to the survival of cells exposed to oxidative stress.
